# CueR regulon

Organism: Moritella sp. PE36
Source: RegPrecise 3
Regulator type: Transcription factor
Regulation mode: activator (repressor)
Size: 9 genes in 3 operons
Method: comparative genomics reconstruction; positions are relative to the first gene's start codon

Regulated operons:
Operon PCNPT3_11152-cuzC-cusB-cusA-PE36_15769
  Site: ACCTTCCCCTTAAGGTAAAGA at -68 (score 4.9)
  PCNPT3_11152 (PE36_15789): hypothetical protein
  cuzC (PE36_15784): Heavy metal RND efflux outer membrane protein
  cusB (PE36_15779): Heavy metal RND efflux periplasmic protein
  cusA (PE36_15774): Heavy metal RND efflux inner membrane protein
  PE36_15769: putative copper resistance protein
Operon copA-cueR
  Site: ACCTTACACTAAGGGTAAAGG at -62 (score 4.6)
  copA (PE36_15557): Copper-translocating P-type ATPase (EC 3.6.3.4)
  cueR (PE36_15562): Copper-responsive transcriptional regulator, MerR family
Operon copA2-COG4633
  Sites: GGTTTACCTTAGCTGGAAGGT at -182 (score 4.3); ACCTTCCAGTTAGGGTAAAGG at -97 (score 4.8)
  copA2 (PE36_19605): Copper-translocating P-type ATPase (EC 3.6.3.4)
  COG4633 (PE36_19610): Putative cupredoxin

Biological process: Copper resistance
Effector: Copper ion, (Cu+)
Regulator family: MerR
Regulator locus tag: PE36_15562
Regulog: CueR - Psychromonadaceae/Aeromonadales
